Valine, leucine and isoleucine biosynthesis in Clostridium luticellarii
Subsystem of Scott2024 - Genome-scale metabolic model of Clostridium luticellarii (BioModels MODEL2411260001), a genome-scale metabolic model of Clostridium luticellarii. It holds 13 reactions and 13 genes.
The model assigns no subsystems; reactions are grouped by the KEGG pathway of their KEGG reaction, so a group may be only a fragment of its pathway.

reaction | equation | compartment | EC | gene rule | PMID
ACLS: Acetolactate synthase | H+ + 2 Pyruvate → (S)-2-Acetolactate + CO2 | cytosol | 2.2.1.6 | CLJU_RS11515 [PRR82764.1] | -
DHAD2: Dihydroxy-acid dehydratase (2,3-dihydroxy-3-methylpentanoate) | (R)-2,3-Dihydroxy-3-methylpentanoate → (S)-3-Methyl-2-oxopentanoate + H2O | cytosol | 4.2.1.9 | CLJU_RS10015 [PRR84806.1] | -
ILETA: Isoleucine transaminase | 2-Oxoglutarate + L-Isoleucine ⇌ (S)-3-Methyl-2-oxopentanoate + L-Glutamate | cytosol | 2.6.1.42 | CLJU_RS04620 [PRR85224.1] | -
LEUTA: Leucine transaminase | 2-Oxoglutarate + L-Leucine ⇌ 4-Methyl-2-oxopentanoate + L-Glutamate | cytosol | 2.6.1.42, 2.6.1.6, 2.6.1.67 | CLJU_RS04620 [PRR85224.1] | -
VALTA: Valine transaminase | 2-Oxoglutarate + L-Valine ⇌ 3-Methyl-2-oxobutanoate + L-Glutamate | cytosol | 2.6.1.42, 2.6.1.6 | CLJU_RS04620 [PRR85224.1] | -
IPPS: 2-isopropylmalate synthase | 3-Methyl-2-oxobutanoate + Acetyl-CoA + H2O → 3-Carboxy-3-hydroxy-4-methylpentanoate + CoA + H+ | cytosol | 2.3.3.13 | CLJU_RS04460 [PRR85205.1] | -
IPPMIb: 2-isopropylmalate hydratase | 2-Isopropylmaleate + H2O ⇌ 3-Carboxy-3-hydroxy-4-methylpentanoate | cytosol | 4.2.1.33 | PRR85914.1 or PRR85915.1 or CLJU_RS04465 [PRR85206.1] or PRR85207.1 | -
DHAD1: Dihydroxy-acid dehydratase (2,3-dihydroxy-3-methylbutanoate) | (R)-2,3-Dihydroxy-3-methylbutanoate → 3-Methyl-2-oxobutanoate + H2O | cytosol | 4.2.1.9 | CLJU_RS10015 [PRR84806.1] | -
THRD_L: L-threonine deaminase | L-Threonine → 2-Oxobutanoate + Ammonium | cytosol | 4.3.1.19 | PRR84218.1 or PRR86884.1 | -
ACHBS: 2-aceto-2-hydroxybutanoate synthase | 2-Oxobutanoate + H+ + Pyruvate → (S)-2-Aceto-2-hydroxybutanoate + CO2 | cytosol | 2.2.1.6 | PRR84808.1 and PRR84809.1 | -
IPMD: 3-isopropylmalate dehydrogenase | 3-Carboxy-2-hydroxy-4-methylpentanoate + NAD+ → 3-Carboxy-4-methyl-2-oxopentanoate + H+ + NADH | cytosol | 1.1.1.85 | PRR85208.1 | -
OMCDC: 2-Oxo-4-methyl-3-carboxypentanoate decarboxylation | 3-Carboxy-4-methyl-2-oxopentanoate + H+ → 4-Methyl-2-oxopentanoate + CO2 | cytosol | 1.1.1.85 | - | -
IPPMIa: 3-isopropylmalate dehydratase | 3-Carboxy-2-hydroxy-4-methylpentanoate ⇌ 2-Isopropylmaleate + H2O | cytosol | 4.2.1.33 | PRR85914.1 or PRR85915.1 or CLJU_RS04465 [PRR85206.1] or PRR85207.1 | -